klhl40b (ZFIN:ZDB-GENE-060227-1)
GO-CAM causal activity model. Organism: Danio rerio.

Annotated activities:
- klhl40b acts causally upstream of or within swimming [PMID 23746549]
- klhl40b acts causally upstream of or within skeletal muscle fiber development [PMID 23746549]
- klhl40b acts causally upstream of or within muscle structure development [PMID 23746549]